Target: MBL associated serine protease 2
Class: enzyme
Family: S1: Chymotrypsin
Genes: human MASP2; mouse Masp2; rat Masp2

Ligands:
Approved drug: narsoplimab (inhibitor, binding, selective; pKd 10.1; human; PMID 38022610)